Organism: Homo sapiens

Subunits:
Cyclin-C (CCNC, UniProt P24863). Component of the Mediator complex, a coactivator involved in regulated gene transcription of nearly all RNA polymerase II-dependent genes. Mediator functions as a bridge to convey information from gene-specific regulatory proteins to the basal RNA polymerase II transcription machinery. Mediator is recruited to promoters by direct interactions with regulatory proteins and serves as a scaffold for the assembly of a functional preinitiation complex with RNA polymerase II and the general transcription factors. Binds to and activates cyclin-dependent kinase CDK8 that phosphorylates the CTD (C-terminal domain) of the large subunit of RNA polymerase II (RNAp II), which may inhibit the formation of a transcription initiation complex.
Cell division protein kinase 8 (CDK8, UniProt P49336), EC 2.7.11.22; 2.7.11.23. Component of the Mediator complex, a coactivator involved in regulated gene transcription of nearly all RNA polymerase II-dependent genes. Mediator functions as a bridge to convey information from gene-specific regulatory proteins to the basal RNA polymerase II transcription machinery. Mediator is recruited to promoters by direct interactions with regulatory proteins and serves as a scaffold for the assembly of a functional preinitiation complex with RNA polymerase II and the general transcription factors. Phosphorylates the CTD (C-terminal domain) of the large subunit of RNA polymerase II (RNAp II), which may inhibit the formation of a transcription initiation complex. Phosphorylates CCNH leading to down-regulation of the TFIIH complex and transcriptional repression. Recruited through interaction with MAML1 to hyperphosphorylate the intracellular domain of NOTCH, leading to its degradation
Mediator of RNA polymerase II transcription subunit 1 (MED1, UniProt Q15648). Component of the Mediator complex, a coactivator involved in the regulated transcription of nearly all RNA polymerase II-dependent genes. Mediator functions as a bridge to convey information from gene-specific regulatory proteins to the basal RNA polymerase II transcription machinery. Mediator is recruited to promoters by direct interactions with regulatory proteins and serves as a scaffold for the assembly of a functional preinitiation complex with RNA polymerase II and the general transcription factors.
Mediator of RNA polymerase II transcription subunit 14 (MED14, UniProt O60244). Component of the Mediator complex, a coactivator involved in the regulated transcription of nearly all RNA polymerase II-dependent genes. Mediator functions as a bridge to convey information from gene-specific regulatory proteins to the basal RNA polymerase II transcription machinery. Mediator is recruited to promoters by direct interactions with regulatory proteins and serves as a scaffold for the assembly of a functional preinitiation complex with RNA polymerase II and the general transcription factors.
Mediator of RNA polymerase II transcription subunit 21 (MED21, UniProt Q13503). Component of the Mediator complex, a coactivator involved in the regulated transcription of nearly all RNA polymerase II-dependent genes. Mediator functions as a bridge to convey information from gene-specific regulatory proteins to the basal RNA polymerase II transcription machinery. Mediator is recruited to promoters by direct interactions with regulatory proteins and serves as a scaffold for the assembly of a functional preinitiation complex with RNA polymerase II and the general transcription factors.
Mediator of RNA polymerase II transcription subunit 24 (MED24, UniProt O75448). Component of the Mediator complex, a coactivator involved in the regulated transcription of nearly all RNA polymerase II-dependent genes. Mediator functions as a bridge to convey information from gene-specific regulatory proteins to the basal RNA polymerase II transcription machinery. Mediator is recruited to promoters by direct interactions with regulatory proteins and serves as a scaffold for the assembly of a functional preinitiation complex with RNA polymerase II and the general transcription factors.
Mediator of RNA polymerase II transcription subunit 31 (MED31, UniProt Q9Y3C7). Component of the Mediator complex, a coactivator involved in the regulated transcription of nearly all RNA polymerase II-dependent genes. Mediator functions as a bridge to convey information from gene-specific regulatory proteins to the basal RNA polymerase II transcription machinery. Mediator is recruited to promoters by direct interactions with regulatory proteins and serves as a scaffold for the assembly of a functional preinitiation complex with RNA polymerase II and the general transcription factors.
Mediator of RNA polymerase II transcription subunit 6 (MED6, UniProt O75586). Component of the Mediator complex, a coactivator involved in the regulated transcription of nearly all RNA polymerase II-dependent genes. Mediator functions as a bridge to convey information from gene-specific regulatory proteins to the basal RNA polymerase II transcription machinery. Mediator is recruited to promoters by direct interactions with regulatory proteins and serves as a scaffold for the assembly of a functional preinitiation complex with RNA polymerase II and the general transcription factors.

Enzyme or complex: SMCC complex 1